MNXR152926: O-acetyl-L-homoserine:methanethiol 3-amino-3-carboxypropyltransferase

Reaction: O-acetyl-L-homoserine + methanethiol = H(+) + acetate + L-methionine
Mass and charge balanced.
EC numbers: 2.5.1.49 (O-acetylhomoserine aminocarboxypropyltransferase); 4.2.99.10 (Transferred entry: 2.5.1.49)

The same reaction in each source database:
- KEGG R00651 (O-acetyl-L-homoserine:methanethiol 3-amino-3-carboxypropyltransferase; O-acetyl-L-homoserine acetate-lyase (adding methanethiol)): O-Acetyl-L-homoserine + Methanethiol <=> L-Methionine + Acetate
- MetaCyc O-ACETYLHOMOSERINE-THIOL-LYASE-RXN: O-acetyl-L-homoserine + methanethiol => L-methionine + acetate + H+
- Rhea 10048: O-acetyl-L-homoserine + methanethiol = L-methionine + acetate + H(+)
- ModelSEED rxn00453 (O-acetyl-L-homoserine:methanethiol 3-amino-3-carboxypropyltransferase; O-Acetyl-L-homoserine acetate-lyase (adding methanethiol); O-acetyl-L-homoserine acetate-lyase (adding methanethiol); O-acetyl-L-homoserine sulfhydrolase; O-acetyl-L-homoserine:methanethiol; O-acetylhomoserine (thiol)-lyase; O-acetylhomoserine aminocarboxypropyltransferase; O-acetylhomoserine sulfhydrolase; O-acetylhomoserine sulfhydrylase; R00651; methionine synthase): MTTL + O-Acetyl-L-homoserine = Acetate + L-Methionine + H+
- ModelSEED rxn32345 (O-acetyl-L-homoserine:methanethiol; O-Acetyl-L-homoserine acetate-lyase (adding methanethiol); O-acetyl-L-homoserine acetate-lyase (adding methanethiol); O-acetyl-L-homoserine sulfhydrolase; O-acetyl-L-homoserine:methanethiol 3-amino-3-carboxypropyltransferase; O-acetylhomoserine (thiol)-lyase; O-acetylhomoserine aminocarboxypropyltransferase; O-acetylhomoserine sulfhydrolase; O-acetylhomoserine sulfhydrylase; methionine synthase; rxn588_p): MTTL + O-Acetyl-L-homoserine = Acetate + L-Methionine + H+
